Pathway figure: The HMGB1 signaling pathway
Paper: Glycyrrhizin Blocks the Detrimental Effects of HMGB1 on Cortical Neurogenesis after Traumatic Neuronal Injury. Susruta Manivannan, et al. Brain Sci. 2020 Oct;10(10):760. PMC7593920, F3
Possible Homo sapiens genes, matched automatically to the figure's text: HMGB1, SP1, SELE, CP

Caption: Schematic of the HMGB1 signaling pathway. The HMGB1 signaling pathway as derived from the IPA analysis results of RNA transcriptomics.
